oleate β-oxidation

3 reactions in ModelSEED biochemistry, ordered through shared intermediates.

1. RXN0-5391.c (rxn26330): 2-trans,5-cis-tetradecadienoyl-CoA <=> 3,5-tetradecadienoyl-CoA. dG'0 0.0 +/- 0.0 kcal/mol (eQuilibrator)
2. RXN0-5390.c (rxn26329): H2O + 3,5-tetradecadienoyl-CoA => CoA + H+ + 3,5-tetradecadienoate. EC 3.1.2.-; dG'0 -7.0 +/- 0.4 kcal/mol (eQuilibrator)
3. RXN0-5393.c (rxn26331): H2O + 2-trans,5-cis-tetradecadienoyl-CoA <=> 3-hydroxy-5-cis-tetradecenoyl-CoA. dG'0 -0.6 +/- 0.4 kcal/mol (eQuilibrator)

Classes: Fatty Acid Degradation; Fatty Acid and Lipid Degradation; Degradation/Utilization/Assimilation

Contains: oleate β-oxidation (thioesterase-dependent, yeast)